MNXR121925: RXN-7249.c

Reaction: 1D-myo-inositol 1,2,3,6-tetrakisphosphate (MNXM8503) + H2O (WATER) = 1D-myo-inositol 1,2,6-trisphosphate (MNXM8505) + phosphate (MNXM9)
Mass and charge balanced.
Compounds:
- 1D-myo-inositol 1,2,3,6-tetrakisphosphate (MNXM8503; chebi:195534), C6H8O18P4, charge -8, SMILES O=P([O-])([O-])O[C@@H]1[C@H](OP(=O)([O-])[O-])[C@H](OP(=O)([O-])[O-])[C@@H](O)[C@H](O)[C@H]1OP(=O)([O-])[O-]
- H2O (WATER; mnx:WATER), H2O, charge 0, SMILES [H]O[H]
- 1D-myo-inositol 1,2,6-trisphosphate (MNXM8505; chebi:195537), C6H9O15P3, charge -6, SMILES O=P([O-])([O-])O[C@@H]1[C@H](OP(=O)([O-])[O-])[C@H](O)[C@@H](O)[C@H](O)[C@H]1OP(=O)([O-])[O-]
- phosphate (MNXM9; chebi:43474), HO4P, charge -2, SMILES [H]OP(=O)([O-])[O-]

The same reaction in each source database:
- MetaCyc RXN-7249: D-myo-inositol (1,2,3,6) tetrakisphosphate + H2O => D-myo-inositol (1,2,6) trisphosphate + phosphate
- ModelSEED rxn24273 (RXN-7249.c): H2O + 1D-myo-inositol (1,2,3,6) tetrakisphosphate = Phosphate + 1D-myo-inositol (1,2,6) trisphosphate
- ModelSEED rxn30894 (RXN-7249; reac_920): H2O + 1D-myo-inositol (1,2,3,6) tetrakisphosphate = Phosphate + 1D-myo-inositol (1,2,6) trisphosphate
